Sec23ip (MGI:MGI:2450915)
Organism: Mus musculus
Type: Gene Ontology causal activity model

Annotated activities:
- Sec23ip acts causally upstream of or within acrosome assembly (occurs in spermatid) [mutant phenotype: PMID 21640725]
- Sec23ip acts causally upstream of or within single fertilization [mutant phenotype: PMID 21640725]
- Sec23ip acts causally upstream of or within spermatid development [mutant phenotype: PMID 21640725]
Other statements:
- Sec23ip (located in cis-Golgi network (part of spermatocyte)) [direct assay: PMID 21640725]
- Sec23ip (located in endoplasmic reticulum exit site (part of spermatocyte)) [direct assay: PMID 21640725]
- Sec23ip (located in perinuclear endoplasmic reticulum (part of spermatocyte)) [direct assay: PMID 21640725]
- Sec23ip (located in perinuclear region of cytoplasm (part of spermatocyte)) [direct assay: PMID 21640725]